IL36G (Homo sapiens): relations recorded in Comparative Toxicogenomics Database
Gene-to-gene relations here were derived automatically, often by joining two papers through a shared chemical. They need not mean that one gene acts on the other.

IL36G has its expression controlled by HNRNPD [PMID 21135123].
IL36G is affected by (-)-demecolcine [PMID 23649840]; Arsenic [PMID 32525701]; CGP 52608 [PMID 28238834]; Lactic Acid [PMID 30851411]; N(alpha)-methyl-L-tryptophan [PMID 31054353]; Resveratrol [PMID 23557933]; S-(1,2-dichlorovinyl)-L-cysteine [PMID 35811015]; Vincristine [PMID 23649840]; alpha phellandrene [PMID 25075043]; benzo[a]pyrene [PMID 27901495, 35870112]; beta-naphthoflavone [PMID 32151702]; bis(2-chloroethyl) sulfide [PMID 25102026]; crocidolite asbestos [PMID 25351596]; deoxynivalenol [PMID 33890134]; ethyl methanesulfonate [PMID 23649840]; formaldehyde [PMID 23649840]; hydroquinone [PMID 31256213]; lipopolysaccharide [PMID 21135123, 25613284, 28070326, 35811015]; malathion [PMID 37047231]; methylarsonous acid [PMID 20886546]; nickel atom [PMID 25583101]; pentanal [PMID 26079696]; silicon dioxide [PMID 22300531, 23221170, 25351596, 29341224]; sodium arsenite [PMID 29301061]; sodium dodecyl sulfate [PMID 31734321].
IL36G is affected by triclosan [PMID 20507366]; vanadyl sulfate [PMID 16330358]; zoledronic acid [PMID 24714768].
IL36G is in a complex with RORA.